NAAA (Homo sapiens): relations recorded in HumanCyc
The pairs below are inferred automatically from reactions and complexes. Any citations are for those, not for the pair itself.

NAAA catalyses a step that precedes the step catalysed by ACSBG1 [PMID 10431820, 22040171]; ACSBG2 [PMID 10431820, 22040171]; ACSL1 [PMID 10431820, 10548543, 22040171]; CHKB [PMID 10431820, 22040171]; ETNK1 [PMID 10431820, 11044454, 22040171]; ETNK2 [PMID 10431820, 22040171]; PTDSS2 [PMID 10431820, 19014349, 22040171]; SLC27A2 [PMID 10198260, 10431820, 22040171].
NAAA controls consumption of palmitoyl ethanolamide [PMID 10431820, 10610717, 15655246, 22040171].
NAAA controls production of ethanolaminium(1+) [PMID 10431820, 22040171]; hexadecanoate [PMID 10431820, 22040171].